Coenzyme A biosynthesis in Photorhabdus laumondii subsp. laumondii (strain DSM 15139 / CIP 105565 / TT01) (Photorhabdus luminescens subsp. laumondii)

Class: Cofactor biosynthesis

Sub-pathway: CoA from (R)-pantothenate
Step 1 of 5: Pantothenate kinase, gene coaA (plu4731), UniProt Q7MYE7, EC 2.7.1.33
  (R)-pantothenate + ATP = (R)-4'-phosphopantothenate + ADP + H(+) [RHEA:16373]
  Location: Cytoplasm
  Evidence for the pathway: by sequence model
Step 4 of 5: Phosphopantetheine adenylyltransferase, gene coaD (plu4856), UniProt Q7MY37, EC 2.7.7.3
  (R)-4'-phosphopantetheine + ATP + H(+) = 3'-dephospho-CoA + diphosphate [RHEA:19801]
  Cofactors: Mg(2+)
  Location: Cytoplasm
  Function: Reversibly transfers an adenylyl group from ATP to 4'-phosphopantetheine, yielding dephospho-CoA (dPCoA) and pyrophosphate.
  Evidence for the pathway: by sequence model
Step 5 of 5: Dephospho-CoA kinase, gene coaE (plu3641), UniProt Q7N158, EC 2.7.1.24
  3'-dephospho-CoA + ATP = ADP + CoA + H(+) [RHEA:18245]
  Location: Cytoplasm
  Evidence for the pathway: by sequence model
